3-oxotetracosanoyl-CoA (Homo sapiens): relations recorded in Recon X
The pairs below are inferred automatically from reactions and complexes. Any citations are for those, not for the pair itself.

3-oxotetracosanoyl-CoA is produced from 3-hydroxytetracosanoyl-CoA [PMID 10479480]; malonyl-CoA(5-) [PMID 10479480].
3-oxotetracosanoyl-CoA is used to produce 3-hydroxytetracosanoyl-CoA [PMID 10479480].